Cisplatin (part 17 of 34)
Homo sapiens, Comparative Toxicogenomics Database, MeSH D002945

- Cisplatin inhibits the reaction [Piroxicam results in decreased expression of NCAPD3 mRNA] (PMID 21858171)
- Cisplatin inhibits the reaction [Piroxicam results in decreased expression of NCAPH mRNA] (PMID 21858171)
- [Cisplatin co-treated with jinfukang] results in decreased expression of NCF2 mRNA (PMID 27392435)
- Cisplatin promotes the reaction [NR1I2 protein binds to NCOA3 protein] (PMID 15650019)
- Deferoxamine inhibits the reaction [Cisplatin results in increased expression of NCOA4 mRNA] (PMID 39353481)
- Deferoxamine inhibits the reaction [Cisplatin results in increased expression of NCOA4 protein] (PMID 39353481)
- Cisplatin affects the reaction [Piroxicam results in decreased expression of NDC80 mRNA] (PMID 21858171)
- [Cisplatin co-treated with jinfukang] results in increased expression of NDE1 mRNA (PMID 27392435)
- [Cisplatin co-treated with jinfukang] results in increased expression of NDRG2 mRNA (PMID 27392435)
- [Cisplatin co-treated with jinfukang] results in increased expression of NDRG3 mRNA (PMID 27392435)
- [Cisplatin co-treated with jinfukang] results in increased expression of NDRG4 mRNA (PMID 27392435)
- NDUFS8 protein affects the susceptibility to Cisplatin (PMID 16217747)
- [Cisplatin co-treated with jinfukang] results in increased expression of NDUFV3 mRNA (PMID 27392435)
- [Cisplatin co-treated with jinfukang] results in increased expression of NEAT1 mRNA (PMID 27392435)
- NEAT1 mRNA affects the uptake of Cisplatin (PMID 27270317)
- [NEAT1 mRNA affects the uptake of Cisplatin] which affects the abundance of cisplatin-DNA adduct (PMID 27270317)
- NEAT1 protein affects the susceptibility to Cisplatin (PMID 16217747, 30291867)
- [NEAT1 protein affects the susceptibility to Cisplatin] which affects the expression of POU5F1 protein (PMID 30291867)
- [NEAT1 protein affects the susceptibility to Cisplatin] which affects the expression of PROM1 protein (PMID 30291867)
- [NEAT1 protein affects the susceptibility to Cisplatin] which affects the expression of SOX2 protein (PMID 30291867)
- [Cisplatin co-treated with jinfukang] results in decreased expression of NEBL mRNA (PMID 27392435)
- [Cisplatin co-treated with jinfukang] results in decreased expression of NEBL-AS1 mRNA (PMID 27392435)
- [Cisplatin co-treated with jinfukang] results in increased expression of NECAB2 mRNA (PMID 27392435)
- [Cisplatin co-treated with jinfukang] results in increased expression of NECAB3 mRNA (PMID 27392435)
- [Cisplatin co-treated with jinfukang] results in increased expression of NECTIN4 mRNA (PMID 27392435)
- [Cisplatin co-treated with jinfukang] results in decreased expression of NEDD4 mRNA (PMID 27392435)
- [Cisplatin co-treated with jinfukang] results in decreased expression of NEDD4L mRNA (PMID 27392435)
- Cisplatin promotes the reaction [jinfukang results in decreased expression of NEDD9 mRNA] (PMID 27392435)
- jinfukang promotes the reaction [Cisplatin results in decreased expression of NEDD9 mRNA] (PMID 27392435)
- NEDD9 protein affects the susceptibility to Cisplatin (PMID 16217747)
- Cisplatin promotes the reaction [jinfukang results in increased expression of NEFL mRNA] (PMID 27392435)
- jinfukang promotes the reaction [Cisplatin results in increased expression of NEFL mRNA] (PMID 27392435)
- [Cisplatin co-treated with jinfukang] results in increased expression of NEFM mRNA (PMID 27392435)
- [Cisplatin co-treated with jinfukang] results in increased expression of NEIL2 mRNA (PMID 27392435)
- [Cisplatin co-treated with jinfukang] results in decreased expression of NEK11 mRNA (PMID 27392435)
- [Cisplatin co-treated with jinfukang] results in decreased expression of NEK7 mRNA (PMID 27392435)
- [Cisplatin co-treated with Paclitaxel] results in increased expression of NES mRNA (PMID 20705681)
- [Cisplatin results in decreased susceptibility to Cisplatin] which results in increased expression of NES mRNA (PMID 21342274)
- [Cisplatin results in decreased susceptibility to Cisplatin] which results in increased expression of NES protein (PMID 21342274)
- [Cisplatin co-treated with jinfukang] results in increased expression of NEU3 mRNA (PMID 27392435)
- [Cisplatin co-treated with jinfukang] results in increased expression of NEURL1B mRNA (PMID 27392435)
- [Cisplatin co-treated with jinfukang] results in increased expression of NEURL2 mRNA (PMID 27392435)
- [Cisplatin co-treated with jinfukang] results in decreased expression of NEXN mRNA (PMID 27392435)
- Cisplatin promotes the reaction [jinfukang results in decreased expression of NF2 mRNA] (PMID 27392435)
- jinfukang promotes the reaction [Cisplatin results in decreased expression of NF2 mRNA] (PMID 27392435)
- [Cisplatin co-treated with jinfukang] results in decreased expression of NFASC mRNA (PMID 27392435)
- [Cisplatin co-treated with jinfukang] results in decreased expression of NFATC2 mRNA (PMID 27392435)
- [Piroxicam co-treated with Cisplatin] results in increased expression of NFATC3 mRNA (PMID 21858171)
- [Cisplatin co-treated with Quercetin] results in increased expression of NFATC4 mRNA (PMID 27514524)
- Cisplatin promotes the reaction [Piroxicam results in decreased expression of NFE2L1 mRNA] (PMID 21858171)
- astilbin promotes the reaction [Cisplatin affects the localization of NFE2L2 protein] (PMID 29471006)
- [brusatol results in increased ubiquitination of and results in increased degradation of NFE2L2 protein] which results in increased susceptibility to Cisplatin (PMID 21205897)
- [Cisplatin co-treated with hesperetin] results in increased expression of NFE2L2 protein (PMID 31153982)
- Cisplatin promotes the reaction [Roflumilast results in increased expression of NFE2L2 mRNA] (PMID 33757793)
- Cisplatin results in decreased expression of and results in decreased phosphorylation of NFE2L2 protein (PMID 37497868)
- NFE2L2 mutant form results in increased susceptibility to Cisplatin (PMID 24817946)
- NFE2L2 protein affects the reaction [SRT1720 inhibits the reaction [Cisplatin results in decreased expression of NQO1 mRNA]] (PMID 37497868)
- NFE2L2 protein affects the susceptibility to Cisplatin (PMID 23933386)
- NFE2L2 protein results in decreased susceptibility to Cisplatin (PMID 21489257, 25896339, 33148531)
- NFE2L2 results in decreased susceptibility to Cisplatin (PMID 20530669, 21842204)
- PPARGC1A protein affects the reaction [SRT1720 affects the reaction [Cisplatin results in decreased expression of and results in decreased phosphorylation of NFE2L2 protein]] (PMID 37497868)
- Roflumilast promotes the reaction [Cisplatin results in increased expression of NFE2L2 mRNA] (PMID 33757793)
- Ropivacaine promotes the reaction [Cisplatin results in decreased expression of NFE2L2 protein] (PMID 39053794)
- [Ropivacaine results in increased susceptibility to Cisplatin] which results in decreased expression of NFE2L2 protein (PMID 39053794)
- SIRT1 protein affects the reaction [[Ropivacaine results in increased susceptibility to Cisplatin] which results in decreased expression of NFE2L2 protein] (PMID 39053794)
- SRT1720 affects the reaction [Cisplatin results in decreased expression of and results in decreased phosphorylation of NFE2L2 protein] (PMID 37497868)
- [sulforaphane results in increased activity of NFE2L2 protein] which results in decreased susceptibility to Cisplatin (PMID 25159039)
- trigonelline inhibits the reaction [NFE2L2 protein results in decreased susceptibility to Cisplatin] (PMID 33148531)
- [Cisplatin co-treated with jinfukang] results in decreased expression of NFIB mRNA (PMID 27392435)
- [Cisplatin co-treated with jinfukang] results in decreased expression of NFIL3 mRNA (PMID 27392435)
- [Cisplatin co-treated with jinfukang] results in decreased expression of NFIX mRNA (PMID 27392435)
- [Cisplatin results in decreased susceptibility to Cisplatin] which results in increased expression of NFKB1 mRNA (PMID 30871063)
- NFKB1 protein affects the susceptibility to Cisplatin (PMID 21720550)
- [Cisplatin co-treated with jinfukang] results in decreased expression of NFKB2 mRNA (PMID 27392435)
- astilbin inhibits the reaction [Cisplatin results in increased phosphorylation of NFKBIA protein] (PMID 29471006)
- [Cisplatin co-treated with jinfukang] results in decreased expression of NFXL1 mRNA (PMID 27392435)
- Cisplatin promotes the reaction [NFYA protein binds to TP63 protein] (PMID 20959455)
- TP63 protein alternative form promotes the reaction [Cisplatin results in increased expression of NFYA protein] (PMID 20959455)
- [Cisplatin co-treated with jinfukang] results in decreased expression of NFYB mRNA (PMID 27392435)
- [Cisplatin co-treated with jinfukang] results in decreased expression of NGEF mRNA (PMID 27392435)
- Cisplatin promotes the reaction [jinfukang results in decreased expression of NGF mRNA] (PMID 27392435)
- jinfukang promotes the reaction [Cisplatin results in decreased expression of NGF mRNA] (PMID 27392435)
- Cisplatin promotes the reaction [jinfukang results in increased expression of NGFR mRNA] (PMID 27392435)
- jinfukang promotes the reaction [Cisplatin results in increased expression of NGFR mRNA] (PMID 27392435)
- [Cisplatin co-treated with jinfukang] results in increased expression of NHERF1 mRNA (PMID 27392435)
- [Cisplatin co-treated with jinfukang] results in increased expression of NHERF2 mRNA (PMID 27392435)
- [Cisplatin co-treated with jinfukang] results in increased expression of NHLRC1 mRNA (PMID 27392435)
- [Cisplatin co-treated with jinfukang] results in increased expression of NHLRC3 mRNA (PMID 27392435)
- [Cisplatin co-treated with jinfukang] results in decreased expression of NHS mRNA (PMID 27392435)
- [Cisplatin co-treated with jinfukang] results in decreased expression of NHSL1 mRNA (PMID 27392435)
- NIBAN1 protein affects the susceptibility to Cisplatin (PMID 16217747)
- [Cisplatin co-treated with jinfukang] results in increased expression of NIBAN2 mRNA (PMID 27392435)
- [Cisplatin co-treated with jinfukang] results in increased expression of NICN1 mRNA (PMID 27392435)
- [Cisplatin co-treated with jinfukang] results in increased expression of NID1 mRNA (PMID 27392435)
- [Cisplatin co-treated with jinfukang] results in increased expression of NINJ1 mRNA (PMID 27392435)
- [Cisplatin co-treated with jinfukang] results in decreased expression of NIPAL2 mRNA (PMID 27392435)
- [Cisplatin co-treated with jinfukang] results in increased expression of NIPAL3 mRNA (PMID 27392435)
- [Cisplatin co-treated with jinfukang] results in decreased expression of NIPBL mRNA (PMID 27392435)
- [Cisplatin co-treated with jinfukang] results in increased expression of NIPSNAP1 mRNA (PMID 27392435)
- [Piroxicam co-treated with Cisplatin] results in decreased expression of NISCH mRNA (PMID 21858171)
- [Cisplatin co-treated with jinfukang] results in increased expression of NIT2 mRNA (PMID 27392435)
- [Cisplatin co-treated with jinfukang] results in increased expression of NKD2 mRNA (PMID 27392435)
- [Cisplatin co-treated with jinfukang] results in increased expression of NKX1-2 mRNA (PMID 27392435)
- [Cisplatin co-treated with jinfukang] results in decreased expression of NKX2-1 mRNA (PMID 27392435)
- [Cisplatin co-treated with jinfukang] results in increased expression of NKX2-5 mRNA (PMID 27392435)
- [Cisplatin co-treated with jinfukang] results in decreased expression of NKX6-1 mRNA (PMID 27392435)
- Cisplatin inhibits the reaction [Piroxicam results in decreased expression of NLE1 mRNA] (PMID 21858171)
- [Cisplatin co-treated with jinfukang] results in decreased expression of NLGN3 mRNA (PMID 27392435)
- [Cisplatin co-treated with jinfukang] results in decreased expression of NLRC4 mRNA (PMID 27392435)
- [Cisplatin co-treated with jinfukang] results in increased expression of NLRP1 mRNA (PMID 27392435)
- [Cisplatin co-treated with Panobinostat] affects the expression of NLRP1 mRNA (PMID 21791302)
- [Cisplatin results in decreased susceptibility to Cisplatin] which results in increased expression of NLRP2 mRNA (PMID 30871063)
- 3-methyladenine inhibits the reaction [ginsenoside Rg3 inhibits the reaction [Cisplatin results in increased expression of NLRP3 protein]] (PMID 34423507)
- ginsenoside Rg3 inhibits the reaction [Cisplatin results in increased expression of NLRP3 protein] (PMID 34423507)
- [Cisplatin co-treated with jinfukang] results in increased expression of NLRX1 mRNA (PMID 27392435)
- [Cisplatin co-treated with jinfukang] results in increased expression of NMB mRNA (PMID 27392435)
- [Cisplatin co-treated with jinfukang] results in decreased expression of NMD3 mRNA (PMID 27392435)
- [Cisplatin co-treated with jinfukang] results in increased expression of NME1 mRNA (PMID 27392435)
- [Cisplatin co-treated with jinfukang] results in increased expression of NME3 mRNA (PMID 27392435)
- [Cisplatin co-treated with jinfukang] results in decreased expression of NME7 mRNA (PMID 27392435)
- [Piroxicam co-treated with Cisplatin] results in increased expression of NME7 mRNA (PMID 21858171)
- NMI protein results in decreased susceptibility to Cisplatin (PMID 16734730)
- [Cisplatin co-treated with Panobinostat] affects the expression of NMNAT2 mRNA (PMID 21791302)
- [Cisplatin co-treated with jinfukang] results in increased expression of NMNAT3 mRNA (PMID 27392435)
- [Cisplatin co-treated with jinfukang] results in increased expression of NMRAL2P mRNA (PMID 27392435)
- [Cisplatin co-treated with jinfukang] results in increased expression of NMRK1 mRNA (PMID 27392435)
- NMU protein affects the susceptibility to Cisplatin (PMID 16217747)
- [Cisplatin co-treated with jinfukang] results in increased expression of NNAT mRNA (PMID 27392435)
- 6-chloro-2,3,4,9-tetrahydro-1H-carbazole-1-carboxamide inhibits the reaction [Nicotinamide Mononucleotide inhibits the reaction [[NNT protein inhibits the reaction [NNT protein modified form results in decreased susceptibility to Cisplatin]] which results in increased expression of SQSTM1 protein]] (PMID 36336710)
- [Cisplatin results in increased methylation of NNT gene] which results in decreased susceptibility to Cisplatin (PMID 36336710)
- Nicotinamide Mononucleotide inhibits the reaction [[NNT protein inhibits the reaction [NNT protein modified form results in decreased susceptibility to Cisplatin]] which results in decreased expression of PPARGC1A mRNA] (PMID 36336710)
- Nicotinamide Mononucleotide inhibits the reaction [[NNT protein inhibits the reaction [NNT protein modified form results in decreased susceptibility to Cisplatin]] which results in decreased expression of SHANK2 mRNA] (PMID 36336710)
- Nicotinamide Mononucleotide inhibits the reaction [[NNT protein inhibits the reaction [NNT protein modified form results in decreased susceptibility to Cisplatin]] which results in increased expression of SQSTM1 protein] (PMID 36336710)
- NNT protein inhibits the reaction [NNT protein modified form results in decreased susceptibility to Cisplatin] (PMID 36336710)
- [NNT protein inhibits the reaction [NNT protein modified form results in decreased susceptibility to Cisplatin]] which results in decreased expression of PPARGC1A mRNA (PMID 36336710)
- [NNT protein inhibits the reaction [NNT protein modified form results in decreased susceptibility to Cisplatin]] which results in decreased expression of SHANK2 mRNA (PMID 36336710)
- [NNT protein inhibits the reaction [NNT protein modified form results in decreased susceptibility to Cisplatin]] which results in increased expression of SQSTM1 protein (PMID 36336710)
- NNT protein modified form results in decreased susceptibility to Cisplatin (PMID 36336710)
- [Cisplatin co-treated with jinfukang] results in decreased expression of NOC3L mRNA (PMID 27392435)
- [Cisplatin co-treated with jinfukang] results in decreased expression of NOCT mRNA (PMID 27392435)
- NODAL results in increased susceptibility to Cisplatin (PMID 21224400)
- [Cisplatin co-treated with jinfukang] results in decreased expression of NOG mRNA (PMID 27392435)
- [Cisplatin co-treated with jinfukang] results in increased expression of NOL3 mRNA (PMID 27392435)
- [Cisplatin co-treated with jinfukang] results in increased expression of NOL4L mRNA (PMID 27392435)
- [Piroxicam co-treated with Cisplatin] results in decreased expression of NOL8 mRNA (PMID 21858171)
- [Cisplatin co-treated with jinfukang] results in increased expression of NOP53 mRNA (PMID 27392435)
- [Cisplatin co-treated with jinfukang] results in decreased expression of NOP58 mRNA (PMID 27392435)
- astilbin inhibits the reaction [Cisplatin results in increased expression of NOS2 protein] (PMID 29471006)
- TP63 protein promotes the reaction [Cisplatin results in increased degradation of NOS2 protein] (PMID 20959455)
- NOTCH1 protein promotes the reaction [Cisplatin results in increased expression of NOTCH1 protein] (PMID 32856486)
- Cisplatin promotes the reaction [jinfukang results in decreased expression of NOTCH2 mRNA] (PMID 27392435)
- jinfukang promotes the reaction [Cisplatin results in decreased expression of NOTCH2 mRNA] (PMID 27392435)
- NOTCH2 protein affects the susceptibility to Cisplatin (PMID 16217747)
- [Cisplatin co-treated with jinfukang] results in increased expression of NOTCH3 mRNA (PMID 27392435)
- Folic Acid affects the reaction [Cisplatin affects the expression of NOTCH4 mRNA] (PMID 16898872)
- [Cisplatin co-treated with jinfukang] results in decreased expression of NOVA1 mRNA (PMID 27392435)
- hesperetin inhibits the reaction [Cisplatin results in increased expression of NOX4 protein] (PMID 31153982)
- [Cisplatin co-treated with jinfukang] results in increased expression of NPAS1 mRNA (PMID 27392435)
- [Cisplatin co-treated with jinfukang] results in increased expression of NPB mRNA (PMID 27392435)
- [Cisplatin co-treated with jinfukang] results in increased expression of NPEPL1 mRNA (PMID 27392435)
- Cisplatin affects the reaction [Piroxicam results in decreased expression of NPIPA1 mRNA] (PMID 21858171)
- [Cisplatin co-treated with jinfukang] results in increased expression of NPL mRNA (PMID 27392435)
- NPM1 protein results in decreased susceptibility to Cisplatin (PMID 24736981)
- [Cisplatin co-treated with jinfukang] results in increased expression of NPRL2 mRNA (PMID 27392435)
- astilbin promotes the reaction [Cisplatin results in increased expression of NQO1 mRNA] (PMID 29471006)
- [Cisplatin co-treated with hesperetin] results in increased expression of NQO1 protein (PMID 31153982)
- Cisplatin promotes the reaction [Roflumilast results in increased expression of NQO1 mRNA] (PMID 33757793)
- NQO1 SNP affects the susceptibility to Cisplatin (PMID 24924344)
- oltipraz promotes the reaction [Cisplatin results in increased expression of NQO1 mRNA] (PMID 28959534)
- PPARGC1A protein affects the reaction [SRT1720 inhibits the reaction [Cisplatin results in decreased expression of NQO1 mRNA]] (PMID 37497868)
- Roflumilast promotes the reaction [Cisplatin results in increased expression of NQO1 mRNA] (PMID 33757793)
- SRT1720 inhibits the reaction [Cisplatin results in decreased expression of NQO1 mRNA] (PMID 37497868)
- sulforaphane promotes the reaction [Cisplatin results in increased expression of NQO1 mRNA] (PMID 28959534)
- [Cisplatin co-treated with jinfukang] results in increased expression of NR0B1 mRNA (PMID 27392435)
- [Cisplatin co-treated with jinfukang] results in decreased expression of NR1D2 mRNA (PMID 27392435)
- [Cisplatin co-treated with jinfukang] results in decreased expression of NR1H4 mRNA (PMID 27392435)
- [Cisplatin co-treated with jinfukang] results in decreased expression of NR2F1 mRNA (PMID 27392435)
- [Cisplatin co-treated with jinfukang] results in decreased expression of NR2F1-AS1 mRNA (PMID 27392435)
- [Cisplatin co-treated with jinfukang] results in decreased expression of NR2F2 mRNA (PMID 27392435)
- [Cisplatin co-treated with jinfukang] results in increased expression of NR4A1 mRNA (PMID 27392435)
- NR4A1 protein affects the susceptibility to Cisplatin (PMID 16217747)
- [Cisplatin co-treated with jinfukang] results in decreased expression of NR4A3 mRNA (PMID 27392435)
- [Cisplatin co-treated with jinfukang] results in decreased expression of NRARP mRNA (PMID 27392435)
- [Cisplatin co-treated with jinfukang] results in increased expression of NRBP2 mRNA (PMID 27392435)
- [Cisplatin co-treated with jinfukang] results in decreased expression of NRN1L mRNA (PMID 27392435)
- [Piroxicam co-treated with Cisplatin] results in increased expression of NRP1 mRNA (PMID 21858171)
- [Cisplatin results in decreased susceptibility to Cisplatin] which results in increased expression of NRP2 mRNA (PMID 30871063)
- [Cisplatin co-treated with jinfukang] results in decreased expression of NRXN3 mRNA (PMID 27392435)
- [Cisplatin co-treated with jinfukang] results in increased expression of NSG1 mRNA (PMID 27392435)
- [Cisplatin co-treated with jinfukang] results in decreased expression of NSRP1 mRNA (PMID 27392435)
- [Cisplatin co-treated with jinfukang] results in increased expression of NT5DC1 mRNA (PMID 27392435)
- [Cisplatin co-treated with jinfukang] results in increased expression of NT5DC3 mRNA (PMID 27392435)
- [Cisplatin co-treated with jinfukang] results in increased expression of NT5M mRNA (PMID 27392435)
- [Cisplatin co-treated with jinfukang] results in increased expression of NTAN1 mRNA (PMID 27392435)
- [Cisplatin co-treated with jinfukang] results in increased expression of NTF4 mRNA (PMID 27392435)
- [Cisplatin co-treated with jinfukang] results in increased expression of NTHL1 mRNA (PMID 27392435)
- Folic Acid affects the reaction [Cisplatin affects the expression of NTHL1 mRNA] (PMID 16898872)
- [Cisplatin co-treated with jinfukang] results in increased expression of NTN1 mRNA (PMID 27392435)
- [Cisplatin co-treated with jinfukang] results in increased expression of NTPCR mRNA (PMID 27392435)
- Cisplatin promotes the reaction [jinfukang results in decreased expression of NUAK2 mRNA] (PMID 27392435)
- jinfukang promotes the reaction [Cisplatin results in decreased expression of NUAK2 mRNA] (PMID 27392435)
- [Cisplatin co-treated with jinfukang] results in decreased expression of NUDCD1 mRNA (PMID 27392435)
- [Cisplatin co-treated with jinfukang] results in increased expression of NUDT12 mRNA (PMID 27392435)
- [Cisplatin co-treated with jinfukang] results in increased expression of NUDT13 mRNA (PMID 27392435)
- [Cisplatin co-treated with jinfukang] results in increased expression of NUDT14 mRNA (PMID 27392435)
- [Cisplatin co-treated with jinfukang] results in increased expression of NUDT18 mRNA (PMID 27392435)
- [Cisplatin co-treated with jinfukang] results in increased expression of NUDT22 mRNA (PMID 27392435)
- [Cisplatin co-treated with jinfukang] results in decreased expression of NUDT6 mRNA (PMID 27392435)
- [Cisplatin co-treated with jinfukang] results in increased expression of NUDT7 mRNA (PMID 27392435)
- [Cisplatin co-treated with jinfukang] results in increased expression of NUDT8 mRNA (PMID 27392435)
- [Cisplatin co-treated with jinfukang] results in decreased expression of NUFIP1 mRNA (PMID 27392435)
- [Cisplatin co-treated with jinfukang] results in decreased expression of NUP160 mRNA (PMID 27392435)
- [Cisplatin co-treated with jinfukang] results in decreased expression of NUP35 mRNA (PMID 27392435)
- [Cisplatin co-treated with jinfukang] results in increased expression of NUP62CL mRNA (PMID 27392435)
- Cisplatin promotes the reaction [jinfukang results in increased expression of NUPR1 mRNA] (PMID 27392435)
- jinfukang promotes the reaction [Cisplatin results in increased expression of NUPR1 mRNA] (PMID 27392435)
- [Cisplatin co-treated with jinfukang] results in increased expression of NUPR2 mRNA (PMID 27392435)
- [Cisplatin co-treated with jinfukang] results in decreased expression of NUTM2D mRNA (PMID 27392435)
- [Cisplatin co-treated with jinfukang] results in increased expression of NXPE3 mRNA (PMID 27392435)
- [Cisplatin co-treated with jinfukang] results in decreased expression of NXT1 mRNA (PMID 27392435)
- [Cisplatin co-treated with jinfukang] results in increased expression of OAS1 mRNA (PMID 27392435)
- [Cisplatin co-treated with jinfukang] results in increased expression of OAS3 mRNA (PMID 27392435)
- [Cisplatin co-treated with jinfukang] results in decreased expression of OBI1 mRNA (PMID 27392435)
- [Cisplatin co-treated with jinfukang] results in increased expression of OCEL1 mRNA (PMID 27392435)
- [Cisplatin co-treated with jinfukang] results in decreased expression of OCLN mRNA (PMID 27392435)
- Cisplatin promotes the reaction [jinfukang results in decreased expression of ODC1 mRNA] (PMID 27392435)
- jinfukang promotes the reaction [Cisplatin results in decreased expression of ODC1 mRNA] (PMID 27392435)
- [Cisplatin co-treated with jinfukang] results in decreased expression of ODR4 mRNA (PMID 27392435)
- [Cisplatin co-treated with jinfukang] results in increased expression of OGFOD2 mRNA (PMID 27392435)
- [Cisplatin co-treated with jinfukang] results in decreased expression of OGFRL1 mRNA (PMID 27392435)
- [Estradiol results in increased expression of OGG1 mRNA] which results in increased susceptibility to Cisplatin (PMID 28323900)
- [Cisplatin co-treated with Paclitaxel] results in increased expression of OGN mRNA (PMID 20705681)
- Cisplatin affects the reaction [Piroxicam results in decreased expression of OGT mRNA] (PMID 21858171)
- [Cisplatin results in decreased susceptibility to Cisplatin] which results in increased expression of OGT mRNA (PMID 30871063)
- [Cisplatin co-treated with jinfukang] results in decreased expression of OIP5 mRNA (PMID 27392435)
- [Cisplatin co-treated with jinfukang] results in increased expression of OLFM1 mRNA (PMID 27392435)
- [Cisplatin co-treated with jinfukang] results in increased expression of OLMALINC mRNA (PMID 27392435)
- [Cisplatin co-treated with jinfukang] results in increased expression of OMA1 mRNA (PMID 27392435)
- [Cisplatin co-treated with Panobinostat] affects the expression of ONECUT2 mRNA (PMID 21791302)
- [Cisplatin co-treated with jinfukang] results in increased expression of OPLAH mRNA (PMID 27392435)
- [Cisplatin co-treated with jinfukang] results in decreased expression of OPN3 mRNA (PMID 27392435)
- [Cisplatin co-treated with jinfukang] results in increased expression of OPRL1 mRNA (PMID 27392435)
- Cisplatin affects the reaction [Piroxicam results in decreased expression of OPTN mRNA] (PMID 21858171)
- OPTN protein affects the susceptibility to Cisplatin (PMID 16217747)
- [Cisplatin co-treated with jinfukang] results in increased expression of ORAI3 mRNA (PMID 27392435)
- [Cisplatin co-treated with jinfukang] results in decreased expression of OSBP2 mRNA (PMID 27392435)
- [Cisplatin co-treated with jinfukang] results in increased expression of OSBPL1A mRNA (PMID 27392435)
- [Cisplatin co-treated with jinfukang] results in increased expression of OSBPL7 mRNA (PMID 27392435)
- [Cisplatin co-treated with jinfukang] results in increased expression of OSGEPL1 mRNA (PMID 27392435)
- [Cisplatin co-treated with jinfukang] results in increased expression of OSGIN1 mRNA (PMID 27392435)
- [Cisplatin co-treated with jinfukang] results in increased expression of OSR1 mRNA (PMID 27392435)
- [Cisplatin co-treated with jinfukang] results in increased expression of OSR2 mRNA (PMID 27392435)
- [Cisplatin co-treated with Paclitaxel] results in decreased expression of OSR2 mRNA (PMID 20705681)
- OTOS gene SNP affects the susceptibility to Cisplatin (PMID 30952644)
- OTOS protein results in decreased susceptibility to Cisplatin (PMID 30952644)
- [Cisplatin co-treated with jinfukang] results in increased expression of OTUB2 mRNA (PMID 27392435)
- [Cisplatin co-treated with jinfukang] results in increased expression of OTULINL mRNA (PMID 27392435)
- [Cisplatin co-treated with jinfukang] results in decreased expression of OVGP1 mRNA (PMID 27392435)
- [Cisplatin co-treated with jinfukang] results in increased expression of OXA1L mRNA (PMID 27392435)
- [Cisplatin co-treated with jinfukang] results in decreased expression of OXCT1 mRNA (PMID 27392435)
- [Cisplatin co-treated with jinfukang] results in increased expression of OXLD1 mRNA (PMID 27392435)
- [Cisplatin co-treated with jinfukang] results in decreased expression of OXR1 mRNA (PMID 27392435)
- [Cisplatin co-treated with jinfukang] results in decreased expression of OXTR mRNA (PMID 27392435)
- [Cisplatin co-treated with jinfukang] results in decreased expression of P2RX5 mRNA (PMID 27392435)
- [Adenosine Triphosphate binds to P2RY11 protein] which results in increased susceptibility to Cisplatin (PMID 21503959)
- [Cisplatin co-treated with jinfukang] results in decreased expression of P2RY11 mRNA (PMID 27392435)
- [Cisplatin co-treated with jinfukang] results in increased expression of P2RY2 mRNA (PMID 27392435)
- [Cisplatin co-treated with jinfukang] results in increased expression of P2RY6 mRNA (PMID 27392435)
- P3H2 protein affects the susceptibility to Cisplatin (PMID 16217747)
- [Cisplatin co-treated with jinfukang] results in increased expression of P3H3 mRNA (PMID 27392435)
- [Cisplatin co-treated with jinfukang] results in increased expression of P4HA2 mRNA (PMID 27392435)
- P4HA2 protein results in decreased susceptibility to Cisplatin (PMID 16734730)
- [Cisplatin co-treated with jinfukang] results in decreased expression of P4HA3 mRNA (PMID 27392435)
- [Cisplatin co-treated with jinfukang] results in increased expression of PA2G4P4 mRNA (PMID 27392435)
- PABPC1 protein results in increased susceptibility to Cisplatin (PMID 21466612)
- [Cisplatin co-treated with jinfukang] results in increased expression of PABPC1L mRNA (PMID 27392435)
- [Cisplatin co-treated with jinfukang] results in decreased expression of PACS1 mRNA (PMID 27392435)
- [Cisplatin co-treated with jinfukang] results in increased expression of PADI3 mRNA (PMID 27392435)
